MNXR185091: 4,4-dimethyl-5alpha-cholesta-8-en-3-beta-ol 4-hydroxylase

Reaction: 4,4-dimethyl-5alpha-cholest-8-en-3beta-ol (MNXM5534) + 2 FERROCYTOCHROME-B5 (MNXM726613) + O2 (MNXM735438) = 4alpha-hydroxymethyl-4beta-methyl-5alpha-cholest-8-en-3beta-ol (MNXM726095) + 2 FERRICYTOCHROME-B5 (MNXM726595) + H2O (WATER)
Not balanced or not checked.
Compounds:
- 4,4-dimethyl-5alpha-cholest-8-en-3beta-ol (MNXM5534; chebi:87044), C29H50O, charge 0, SMILES CC(C)CCC[C@@H](C)[C@H]1CC[C@H]2C3=C(CC[C@]12C)[C@@]1(C)CC[C@H](O)C(C)(C)[C@@H]1CC3
- FERROCYTOCHROME-B5 (MNXM726613; seedM:cpd27031), C34H30FeN4O4*, charge -2, SMILES [*][Fe-2]123N4C5=CC6=C(C=C)C(C)=C(C=C7C(C)=C(CCC(=O)[O-])C(=[N+]71)[CH+]C1=C(CCC(=O)[O-])C(C)=C(C=C4C(C=C)=C5C)N12)N63
- O2 (MNXM735438; chebi:15379), O2, charge 0, SMILES O=O
- 4alpha-hydroxymethyl-4beta-methyl-5alpha-cholest-8-en-3beta-ol (MNXM726095; chebi:87045), C29H50O2, charge 0, SMILES CC(C)CCC[C@@H](C)[C@H]1CC[C@H]2C3=C(CC[C@]12C)[C@@]1(C)CC[C@H](O)[C@@](C)(CO)[C@@H]1CC3
- FERRICYTOCHROME-B5 (MNXM726595; seedM:cpd27029), C34H30FeN4O4*, charge -1, SMILES [*][Fe-]123N4C5=CC6=C(C=C)C(C)=C(C=C7C(C)=C(CCC(=O)[O-])C(=[N+]71)[CH+]C1=C(CCC(=O)[O-])C(C)=C(C=C4C(C=C)=C5C)N12)N63
- H2O (WATER; mnx:WATER), H2O, charge 0, SMILES [H]O[H]

The same reaction in each source database:
- ModelSEED rxn43332 (4,4-dimethyl-5alpha-cholesta-8-en-3-beta-ol 4-hydroxylase): O2 + 2 H+ + 4,4-Dimethyl-5alpha-cholesta-8-en-3beta-ol + 2 FERROCYTOCHROME-B5 = H2O + 4alpha-hydroxymethyl-4beta-methyl-5alpha-cholesta-8-en-3beta-ol + 2 FERRICYTOCHROME-B5
